Smallbone2013 - Yeast metabolic model with linlog rate law (BioModels BIOMD0000000471): Arginine and proline metabolism
Organism: Saccharomyces cerevisiae S288C
5 reactions.
The model assigns no subsystems; reactions are grouped by the KEGG pathway of their KEGG reaction, so a group may be only a fragment of its pathway.

1. acetylglutamate kinase
   ATP + N-acetyl-L-glutamate <=> ADP + N-acetyl-L-gamma-glutamyl phosphate  (cell)
   KEGG R02649

2. N-acetyl-g-glutamyl-phosphate reductase
   N-acetyl-L-gamma-glutamyl phosphate + NADPH <=> 2-acetamido-5-oxopentanoate + NADP(+) + phosphate  (cell)
   KEGG R03443

3. acteylornithine transaminase
   2-acetamido-5-oxopentanoate + L-glutamate <=> 2-oxoglutarate + N(2)-acetyl-L-ornithine  (cell)
   KEGG R02283

4. argininosuccinate synthase
   ATP + L-aspartate + L-citrulline <=> (N(omega)-L-arginino)succinic acid + AMP + diphosphate  (cell)
   KEGG R01954

5. argininosuccinate lyase
   (N(omega)-L-arginino)succinic acid <=> fumarate + L-arginine  (cell)
   KEGG R01086